Organism: Homo sapiens
Source: CORUM
Purification: pull down
Reference: PMID 19815557

Subunits (3):
- GRB2 (growth factor receptor bound protein 2): Growth factor receptor-bound protein 2
- TNK2 (tyrosine kinase non receptor 2): Activated CDC42 kinase 1
- ALK (ALK receptor tyrosine kinase): ALK tyrosine kinase receptor

Complex: ACK1-GRB2-ALK complex
Functions: regulation of protein kinase activity
